Pyridoxine 5'-phosphate biosynthesis in Escherichia coli O157:H7 (strain EC4115 / EHEC)

Class: Cofactor biosynthesis

Sub-pathway: pyridoxine 5'-phosphate from D-erythrose 4-phosphate
Step 1 of 5: D-erythrose-4-phosphate dehydrogenase, gene epd (ECH74115_4224), UniProt B5YQB9, EC 1.2.1.72
  D-erythrose 4-phosphate + NAD(+) + H2O = 4-phospho-D-erythronate + NADH + 2 H(+) [RHEA:12056]
  Location: Cytoplasm
  Evidence for the pathway: by sequence model
Step 2 of 5: Erythronate-4-phosphate dehydrogenase, gene pdxB (ECH74115_3460), UniProt B5YXW1, EC 1.1.1.290
  4-phospho-D-erythronate + NAD(+) = (R)-3-hydroxy-2-oxo-4-phosphooxybutanoate + NADH + H(+) [RHEA:18829]
  Location: Cytoplasm
  Function: Catalyzes the oxidation of erythronate-4-phosphate to 3-hydroxy-2-oxo-4-phosphonooxybutanoate.
  Evidence for the pathway: by sequence model
Step 3 of 5: Phosphoserine aminotransferase, gene serC (ECH74115_1068), UniProt B5YT41, EC 2.6.1.52
  O-phospho-L-serine + 2-oxoglutarate = 3-phosphooxypyruvate + L-glutamate [RHEA:14329]
  4-(phosphooxy)-L-threonine + 2-oxoglutarate = (R)-3-hydroxy-2-oxo-4-phosphooxybutanoate + L-glutamate [RHEA:16573]
  Cofactors: pyridoxal 5'-phosphate
  Location: Cytoplasm
  Function: Catalyzes the reversible conversion of 3-phosphohydroxypyruvate to phosphoserine and of 3-hydroxy-2-oxo-4-phosphonooxybutanoate to phosphohydroxythreonine.
  Evidence for the pathway: by sequence model
Step 4 of 5: 4-hydroxythreonine-4-phosphate dehydrogenase, gene pdxA (ECH74115_0058), UniProt B5YZ90, EC 1.1.1.262
  4-(phosphooxy)-L-threonine + NAD(+) = 3-amino-2-oxopropyl phosphate + CO2 + NADH [RHEA:32275]
  Cofactors: Zn(2+), Mg(2+), Co(2+)
  Location: Cytoplasm
  Evidence for the pathway: by sequence model
